Caption: Significant metabolic pathway changes in wheat after one-week foliar exposure to surfactant solution. The color scale indicates the fold changes compared with DI water. The border of the box indicates whether the metabolite changes happened in wheat leaves (green) or roots (red).
Paper: Metabolomic Response of Early-Stage Wheat (Triticum aestivum) to Surfactant-Aided Foliar Application of Copper Hydroxide and Molybdenum Trioxide Nanoparticles. Xiangning Huang, et al. Nanomaterials (Basel). 2021 Nov;11(11):3073. PMC8622224, F2
Pathway figure: Metabolomic Response of Early-Stage Wheat (Triticum aestivum) to Surfactant-Aided Foliar Application of Copper Hydroxide and Molybdenum Trioxide Nanoparticles
